DNA polymerase IV
KEGG ortholog K10981
Symbol: POL4
EC: 2.7.7.7

## Pathways
* Non-homologous end-joining (map03450)

## Functional classification
* KEGG Orthology (KO) > Brite Hierarchies > Protein families: genetic information processing > DNA repair and recombination proteins
* Enzymes > 2. Transferases > 2.7  Transferring phosphorus-containing groups > 2.7.7  Nucleotidyltransferases > 2.7.7.7  DNA-directed DNA polymerase
* DNA repair and recombination proteins > Eukaryotic type > DSBR (double strand breaks repair) > NHEJ (non-homologous end-joining) > X-family DNA polymerases
* DNA polymerases [br01612.html] > DNA polymerases in prokaryotes, eukaryotes and viruses

## Genes in model organisms
* Saccharomyces cerevisiae (budding yeast): POL4
* Schizosaccharomyces pombe (fission yeast): pol4

## Cross-references
* COG: COG1796
* GO: 0003887

## References
* Sterling CH and Sweasy JB. DNA polymerase 4 of Saccharomyces cerevisiae is important for accurate repair of methyl-methanesulfonate-induced DNA damage. Genetics 172:89-98 (2006) doi:10.1534/genetics.105.049254
* Tseng HM and Tomkinson AE. A physical and functional interaction between yeast Pol4 and Dnl4-Lif1 links DNA synthesis and ligation in nonhomologous end joining. J Biol Chem 277:45630-7 (2002) doi:10.1074/jbc.M206861200
